Organism: Azospirillum sp. B510
Source: RegPrecise 3
Regulator type: Transcription factor
Regulation mode: activator
Size: 1 genes in 1 operons
Method: comparative genomics reconstruction; positions are relative to the first gene's start codon

Regulated operons:
Operon cadA
  Site: ATCCTCCAGTCGCTAGAGAAT at -58 (score 6)
  cadA (AZL_a07690): Lead, cadmium, zinc and mercury transporting ATPase (EC 3.6.3.3)

Regulon: CadR-PbrR regulon
Biological process: Lead resistance; Cadmium resistance
Effector: Lead ion, (Pb2+); Cadmium, ion (Cd2+)
Regulator family: MerR
Regulator locus tag: AZL_a07700
Regulog: CadR-PbrR - Rhodospirillales
